One subsystem of Moore2023 - Gloeocapsopsis dulcis model  (BioModels MODEL2303050001), a genome-scale metabolic model of Gloeocapsopsis dulcis: 4 reactions.
The model assigns no subsystems; reactions are grouped by the KEGG pathway of their KEGG reaction, so a group may be only a fragment of its pathway.

1. sn-Glycero-3-phosphoethanolamine glycerophosphohydrolase, EC 3.1.4.46, 3.1.4.2
   H2O + Glycerophosphoethanolamine → H+ + Glycerol-3-phosphate + Aminoethanol  (cytosol)

2. sn-Glycerol-3-phosphate:NAD+ 2-oxidoreductase, EC 1.1.1.8, 1.1.1.94
   NAD + Glycerol-3-phosphate ⇌ NADH + H+ + Glycerone-phosphate  (cytosol)

3. sn-Glycerol-3-phosphate:NADP+ 2-oxidoreductase, EC 1.1.1.94
   NADP + Glycerol-3-phosphate ⇌ NADPH + H+ + Glycerone-phosphate  (cytosol)

4. sn-Glycero-3-phosphocholine glycerophosphohydrolase, EC 3.1.4.46, 3.1.4.2
   H2O + Glycerophosphocholine → H+ + Glycerol-3-phosphate + Choline  (cytosol)

Subsystem: Glycerophospholipid metabolism